Organism: Homo sapiens
Source: CORUM
Cell line: HEK293 cells, HeLa cells
Purification: coimmunoprecipitation
Reference: PMID 16186509

Subunits (6):
- SEL1L (SEL1L adaptor subunit of SYVN1 ubiquitin ligase): Protein sel-1 homolog 1
- DERL1 (derlin 1): Derlin-1
- SELENOS (selenoprotein S): Selenoprotein S
- DERL2 (derlin 2): Derlin-2
- SYVN1 (synoviolin 1): E3 ubiquitin-protein ligase synoviolin
- VCP (valosin containing protein): Transitional endoplasmic reticulum ATPase

Complex: DERL1-DERL2-SEL1L-SELENOS-SYVN1-VCP complex
Cell lin: U373.
Synonyms: p97/VCP-VIMP-DERL1-DERL2-HRD1-SEL1L complex; VCP-VIMP-DERL1-DERL2-HRD1-SEL1L complex
Functions: endoplasmic reticulum; endoplasmic reticulum unfolded protein response; ERAD pathway
